Pathway figure: Pta-AckA pathway and Cpx two-component signal transduction pathway
Paper: Signal Integration by the Two-Component Signal Transduction Response Regulator CpxR . Alan J. Wolfe, et al. J Bacteriol. 2008 Apr;190(7):2314-2322. PMC2293188, F1

Caption: Pta-AckA pathway and Cpx two-component signal transduction pathway. (A) Schematic diagram of the Cpx pathway. OM, outer membrane; IM, inner or cytoplasmic membrane; H, site of autophosphorylation of the histidine kinase CpxA; D, site of autophosphosphorylation of the cognate response regulator CpxR; bent arrow, transcription initiation site of the CpxR target gene, cpxP. CpxP (P), a periplasmic chaperone (gray triangle), inhibits the activity of CpxA. CpxP binds to a substrate (black triangle). The CpxP-substrate complex is degraded by the ATP-independent periplasmic protease DegP (thunderbolt). Released from CpxP, CpxA can autophosphorylate using ATP as its phosphoryl donor. Phospho-CpxA then acts as a phosphoryl donor to CpxR. Phosphorylation exposes the CpxR DNA-binding domain (), which binds its target genes, including cpxP. CpxA also possesses phosphatase activity, which removes phosphoryl groups from phospho-CpxR in the form of Pi. (B) Schematic diagram of the Pta-AckA pathway that converts acetyl-CoA to acetate via an acetyl-P intermediate.
